Type: natural product

Targets:
- CYP1B1 [CYP1B1] (inhibitor, inhibition; pKi 7.6; human; PMID 28458135)
- Ecto-5'-Nucleotidase [Nt5e] (inhibitor, inhibition; pKi 7.3; rat; PMID 20146483)

Ligand: quercetin